A KEGG ortholog group

[Functional classification]
- KEGG Orthology (KO) > Brite Hierarchies > Protein families: genetic information processing > Transcription factors
- KEGG Orthology (KO) > Brite Hierarchies > Protein families: genetic information processing > Ubiquitin system
- Transcription factors > Eukaryotic type > Zinc finger > Cys2His2 BTB-ZF factors
- Ubiquitin system > Ubiquitin ligases (E3) > Multi subunit type E3 > Cul3 complex > Adoptor and target recognizing subunit (BTB)

Name of this ortholog: zinc finger and BTB domain-containing protein 2
KEGG ortholog K10489
Symbol: ZBTB2

[Genes in model organisms]
- Homo sapiens (human): ZBTB2
- Mus musculus (house mouse): Zbtb2
- Rattus norvegicus (rat): Zbtb2
- Danio rerio (zebrafish): zbtb2a, zbtb2b

[References]
- Jeon BN et al. ZBTB2, a novel master regulator of the p53 pathway. J Biol Chem 284:17935-46 (2009) PMID:19380588
